Virtual Cell model, repository virtualcell/vcdb: Baik & Rosania 2013 JPP - 02 Transcellular model no lysosome

Monobasic molecule M transport simulator v.1

Mt is total concentration of M in each compartment.

a = apical lumen of intestine, where drug initially is introduced as high concentration. pH = 6.8

aMem = apical side membrane of enterocyte. Membrane potential Eam. -9.3mV

c = cytosolic compartment of enterocyte. pH = 7.0

m = mitochondria of enterocyte. pH = 8.0

mMem = mitochondrial membrane Membrane potential Emm = -160mV

b = basolateral lumen of enterocyte. pH = 7.4

bMem = basolateral side membrane of enterocyte. Membrane potential Ebm = 119mV

Compartments: mitochondria; apical_lumen; cytosol; basolateral_lumen; aMem; bMem; mMem

Species
- Mt_mitochondria [mitochondria]: initial 0
- Mt_basolateral_lumen [basolateral_lumen]: initial 0
- Mt_apical_lumen [apical_lumen]: initial 10
- Mt_cytosol [cytosol]: initial 0

Reactions
1. flux_cm: Mt_cytosol [cytosol] <=> Mt_mitochondria [mitochondria]
   rate = ((Pn * ((fn_c * Mt_cytosol) - (fn_m * Mt_mitochondria))) + (Pc * Nm * ((fc_c * Mt_cytosol) - (fc_m * Mt_mitochondria * exp(Nm))) / ( - 1.0 + exp(Nm))))
   with Pc = (10.0 ^ ( - 0.7 + logP_c)) um.s-1, fc_m = (fn_m * (10.0 ^ (i * (pHm - pKa)))) 1, fn_m = (1.0 / ((Wm / gamma_nm) + (Kn_m / gamma_nm) + (Wm * (10.0 ^ (i * (pHm - pKa))) / gamma_dm) + (Kd_m * (10.0 ^ (i * (pHm - pKa))) / gamma_dm))) 1, fn_c = (1.0 / ((Wc / gamma_nc) + (Kn_c / gamma_nc) + (Wc * (10.0 ^ (i * (pHc - pKa))) / gamma_dc) + (Kd_c * (10.0 ^ (i * (pHc - pKa))) / gamma_dc))) 1, Pn = (10.0 ^ ( - 0.7 + logP_n)) um.s-1, fc_c = (fn_c * (10.0 ^ (i * (pHc - pKa)))) 1, Nm = (c * Emm * _F_ / _R_ / (10.15 + _T_)) 1, c = 1 1, pKa = 9.6 1, i = floor( - c) 1, pHc = 7 1, logP_n = (((2.2 + (0.33 * logKow_n)) * ((c > 0.0) && (c < 0.001))) + ((2.2 + (0.33 * logKow_n)) * (c > 0.1)) + ((2.2 + (0.37 * logKow_n)) * (c < 0.0))) 1, pHm = 8 1, Kn_m = (1.22 * Lm * (10.0 ^ logP_n)) 1, gamma_dm = 1 1, gamma_nm = 1 1, Kd_m = (1.22 * Lm * (10.0 ^ logP_c)) 1, Wm = (1.0 - Lm) 1, Lm = 0 1, logP_c = (((2.2 + (0.33 * logKow_c)) * ((c > 0.0) && (c < 0.001))) + ((2.0 + (0.37 * logKow_c)) * (c > 0.1)) + ((2.6 + (0.33 * logKow_c)) * (c < 0.0))) 1, Kn_c = (1.22 * Lc * (10.0 ^ logP_n)) 1, gamma_dc = 0.737998 1, Wc = (1.0 - Lc) 1, gamma_nc = 1.23027 1, Kd_c = (1.22 * Lc * (10.0 ^ logP_c)) 1, Lc = 0.05 1, logKow_c = ( - 3.7 + logKow_n) 1, logKow_n = 3.1 1
   in mMem
2. flux_ac: Mt_apical_lumen [apical_lumen] <=> Mt_cytosol [cytosol]
   rate = ((Pn * ((fn_a * Mt_apical_lumen) - (fn_c * Mt_cytosol))) + (Pc * Na * ((fc_a * Mt_apical_lumen) - (fc_c * Mt_cytosol * exp(Na))) / ( - 1.0 + exp(Na))))
   with fc_a = (fn_a * (10.0 ^ (i * (pHa - pKa)))) 1, Pc = (10.0 ^ ( - 0.7 + logP_c)) um.s-1, Na = (c * Eam * (4.56 + _F_) / _R_ / (10.15 + _T_)) 1, fn_a = (1.0 / ((Wa / gamma_na) + (Kn_a / gamma_na) + (Wa * (10.0 ^ (i * (pHa - pKa))) / gamma_da) + (Kd_a * (10.0 ^ (i * (pHa - pKa))) / gamma_da))) 1, fn_c = (1.0 / ((Wc / gamma_nc) + (Kn_c / gamma_nc) + (Wc * (10.0 ^ (i * (pHc - pKa))) / gamma_dc) + (Kd_c * (10.0 ^ (i * (pHc - pKa))) / gamma_dc))) 1, Pn = (10.0 ^ ( - 0.7 + logP_n)) um.s-1, fc_c = (fn_c * (10.0 ^ (i * (pHc - pKa)))) 1, pKa = 9.6 1, i = floor( - c) 1, pHc = 7 1, logP_n = (((2.2 + (0.33 * logKow_n)) * ((c > 0.0) && (c < 0.001))) + ((2.2 + (0.33 * logKow_n)) * (c > 0.1)) + ((2.2 + (0.37 * logKow_n)) * (c < 0.0))) 1, c = 1 1, logP_c = (((2.2 + (0.33 * logKow_c)) * ((c > 0.0) && (c < 0.001))) + ((2.0 + (0.37 * logKow_c)) * (c > 0.1)) + ((2.6 + (0.33 * logKow_c)) * (c < 0.0))) 1, pHa = 6.8 1, Kn_a = (1.22 * La * (10.0 ^ logP_n)) 1, gamma_da = 1 1, gamma_na = 1 1, Kd_a = (1.22 * La * (10.0 ^ logP_c)) 1, Wa = (1.0 - La) 1, La = 0 1, Kn_c = (1.22 * Lc * (10.0 ^ logP_n)) 1, gamma_dc = 0.737998 1, Wc = (1.0 - Lc) 1, gamma_nc = 1.23027 1, Kd_c = (1.22 * Lc * (10.0 ^ logP_c)) 1, Lc = 0.05 1, logKow_c = ( - 3.7 + logKow_n) 1, logKow_n = 3.1 1
   in aMem
3. flux_cb: Mt_cytosol [cytosol] <=> Mt_basolateral_lumen [basolateral_lumen]
   rate = ((Pn * ((fn_c * Mt_cytosol) - (fn_b * Mt_basolateral_lumen))) + (Pc * Nb * ((fc_c * Mt_cytosol) - (fc_b * Mt_basolateral_lumen * exp(Nb))) / ( - 1.0 + exp(Nb))))
   with Pc = (10.0 ^ ( - 0.7 + logP_c)) um.s-1, Nb = - (c * (4.56 + _F_) * Ebm / _R_ / (10.15 + _T_)) 1, fn_b = (1.0 / ((Wb / gamma_nb) + (Kn_b / gamma_nb) + (Wb * (10.0 ^ (i * (pHb - pKa))) / gamma_db) + (Kd_b * (10.0 ^ (i * (pHb - pKa))) / gamma_db))) 1, fn_c = (1.0 / ((Wc / gamma_nc) + (Kn_c / gamma_nc) + (Wc * (10.0 ^ (i * (pHc - pKa))) / gamma_dc) + (Kd_c * (10.0 ^ (i * (pHc - pKa))) / gamma_dc))) 1, Pn = (10.0 ^ ( - 0.7 + logP_n)) um.s-1, fc_c = (fn_c * (10.0 ^ (i * (pHc - pKa)))) 1, fc_b = (fn_b * (10.0 ^ (i * (pHb - pKa)))) 1, pKa = 9.6 1, i = floor( - c) 1, pHb = 7.4 1, pHc = 7 1, logP_n = (((2.2 + (0.33 * logKow_n)) * ((c > 0.0) && (c < 0.001))) + ((2.2 + (0.33 * logKow_n)) * (c > 0.1)) + ((2.2 + (0.37 * logKow_n)) * (c < 0.0))) 1, c = 1 1, logP_c = (((2.2 + (0.33 * logKow_c)) * ((c > 0.0) && (c < 0.001))) + ((2.0 + (0.37 * logKow_c)) * (c > 0.1)) + ((2.6 + (0.33 * logKow_c)) * (c < 0.0))) 1, Kn_b = (1.22 * Lb * (10.0 ^ logP_n)) 1, gamma_db = 1 1, Wb = (1.0 - Lb) 1, gamma_nb = 1 1, Kd_b = (1.22 * Lb * (10.0 ^ logP_c)) 1, Lb = 0 1, Kn_c = (1.22 * Lc * (10.0 ^ logP_n)) 1, gamma_dc = 0.737998 1, Wc = (1.0 - Lc) 1, gamma_nc = 1.23027 1, Kd_c = (1.22 * Lc * (10.0 ^ logP_c)) 1, Lc = 0.05 1, logKow_c = ( - 3.7 + logKow_n) 1, logKow_n = 3.1 1
   in bMem